# recJ to apt operon

Organism: Bacillus subtilis 168
Source: SubtiWiki

Genes in order:
1. recJ (BSU_27620): single-strand DNA-specific exonuclease
2. apt (BSU_27610): adenine phosphoribosyltransferase

Negative regulation: stringent response
